Zeatin biosynthesis (pae00908)

Organism: Pseudomonas aeruginosa PAO1
Source: PAMDB

Proteins:
tRNA dimethylallyltransferase (miaA, PA4945)

Metabolites:
Dimethylallylpyrophosphate; Pyrophosphate